Insights into acute myeloid leukemia via single cell network profiling
PMC4696776

Automatic matches of the figure's words to Homo sapiens gene names (unchecked): ABCG2, CXCR4, PLCG2, PI3
